A KEGG ortholog group

Pathways
Protein digestion and absorption (map04974)

Functional classification
KEGG Orthology (KO) > Brite Hierarchies > Protein families: signaling and cellular processes > Proteoglycans
Proteoglycans > Extracellular matrix (ECM) proteoglycans > Basement membrane proteoglycans

Name of this ortholog: collagen type XV alpha
KEGG ortholog K08135
Symbol: COL15A

Genes in model organisms
Homo sapiens (human): COL15A1
Mus musculus (house mouse): Col15a1
Rattus norvegicus (rat): Col15a1
Danio rerio (zebrafish): col15a1b

Cross-references
GO: 0030020

References
Gordon MK and Hahn RA. Collagens. Cell Tissue Res 339:247-57 (2010) doi:10.1007/s00441-009-0844-4
